# 5,7-Dimethoxyflavone
KEGG compound C10029
Also called: Chrysin 5,7-dimethyl ether

[Properties]
* Formula: C17H14O4
* Exact mass: 282.0892
* Mol weight: 282.29

[Classification]
* Lipids > PK  Polyketides > PK12 Flavonoids > PK1211 Flavones and Flavonols
* Phytochemical compounds > Flavonoids > Flavonoids > Flavones

[Cross-references]
* CAS: 21392-57-4
* PubChem: 12215
* LIPIDMAPS: LMPK12110188
* KNApSAcK: C00001028
* NIKKAJI: J145.247I
